MNXR183903: reaction in the MetaNetX namespace

Reaction: elemental sulfur (MNXM2820) + Nitriles (MNXM588123) + sulfate (MNXM58) = an N-(sulfonatooxy)alkanimidothioic acid (MNXM96234)
Not balanced or not checked.
Compounds:
- elemental sulfur (MNXM2820; chebi:33403)
- Nitriles (MNXM588123; seedM:cpd27670), CN*, charge 0, SMILES [*]C#N
- sulfate (MNXM58; chebi:16189), O4S, charge -2, SMILES O=S(=O)([O-])[O-]
- an N-(sulfonatooxy)alkanimidothioic acid (MNXM96234; metacycM:THIOHYDROXIMATE-O-SULFATES), CHNO4S2*, charge -1, SMILES [*]/C(S)=N/OS(=O)(=O)[O-]

The same reaction in each source database:
- ModelSEED rxn41191: THIOHYDROXIMATE-O-SULFATES = Sulfate + H+ + Elemental-Sulfur + Nitriles
